Organism: Mus musculus
Source: CORUM
Purification: two hybrid
Reference: PMID 12837682

Subunits (3):
- Slc34a1 (solute carrier family 34 (sodium phosphate), member 1): Sodium-dependent phosphate transport protein 2A
- Pdzk1 (PDZ domain containing 1): Na(+)/H(+) exchange regulatory cofactor NHE-RF3
- Pdzk1ip1 (PDZK1 interacting protein 1): PDZK1-interacting protein 1

Complex: PDZK1-NaPiIIa-MAP17 complex
Functions: ion transport
